Fn3k (MGI:MGI:1926834)
GO-CAM causal activity model. Organism: Mus musculus.

Annotated activities:
- Fn3k acts causally upstream of or within fructosamine catabolic process [direct assay: PMID 11016445]
- Fn3k has protein-fructosamine 3-kinase activity [direct assay: PMID 11016445]
Other statements:
- Fn3k (located in cytosol) [sequence orthology: PMID 11016445]